Regulated operon: yozQ
Species: Bacillus subtilis 168
Database: DBTBS 4.1

Genes
Genes Synonyms Direction Genome position Function COG ID
yozQ
+ 2029020..2029313

 

Operon evidence: upstream and downstream gene are on the opposite strand
Reference: Wang S, et al. (2006)

Promoters

Binding factor Regulation Location Absolute position Binding seq.(cis-element) Experimental evidence
SigG Promoter -38:+10 2028777..2028824 AAGTGCATGAATACCTGCCCAACAGACAGAATAAGAAGAGTTGATATT Wang S, et al. (2006): AR, Race-PCR

Terminator

Terminator sequence Absolute position Position from stop codon Free energy [kcal/mol] Downstream of
CGAATAAGATGGGGGTTGCACGTAAGTAGCCTGTTTAATATTTAAAAC
            >>>>>>>      <<<<<<<
2029407..2029426
94..113
-10.7
yozQ
